Reaction: NADH (MNXM10) + alpha-aminoadipate (MNXM726792) = (S)-2-amino-6-oxohexanoate (MNXM1364547) + NAD(+) (MNXM8) + H2O (WATER)
Not balanced or not checked.

The same reaction in each source database:
- ModelSEED: H2O + NAD + Allysine = NADH + H+ + alpha-aminoadipate

Names: L-2-Aminoadipate-6-semialdehyde:NAD+ 6-oxidoreductase; rxn171_c; L-aminoadipate-semialdehyde dehydrogenase
EC numbers: 1.2.1.31 (L-aminoadipate-semialdehyde dehydrogenase)
Source identifiers: ModelSEED rxn33800
MetaNetX MNXR180374
